C1y-C5x:N2y+*-*+O5x:C1x+C8y-C1x+C8y; N2y-N1y:C1y-*:C1a+C1x+C1x-C1a+C1x+C1x
KEGG reaction class RC01007 (atom-type changes at the reaction centre, the different atoms and the matched atoms)

[Substrate-product pairs]
* Allocryptopine / (S)-cis-N-Methylcanadine
* Protopine / (S)-cis-N-Methylstylopine

[Reactions]
* (S)-cis-N-Methylcanadine + [Reduced NADPH---hemoprotein reductase] + Oxygen <=> Allocryptopine + [Oxidized NADPH---hemoprotein reductase] + H2O (R03842)
* (S)-cis-N-Methylstylopine + [Reduced NADPH---hemoprotein reductase] + Oxygen <=> Protopine + [Oxidized NADPH---hemoprotein reductase] + H2O (R04700)

[Pathways]
* Isoquinoline alkaloid biosynthesis (rn00950)
* Metabolic pathways (rn01100)
* Biosynthesis of secondary metabolites (rn01110)

[Orthologs]
* methyltetrahydroprotoberberine 14-monooxygenase [EC:1.14.14.97] (K21692)
